Thiamine diphosphate biosynthesis in Shigella dysenteriae serotype 1 (strain Sd197)

Class: Cofactor biosynthesis

Member: Phosphomethylpyrimidine synthase, gene thiC (SDY_3732), UniProt Q32AG7, EC 4.1.99.17
  5-amino-1-(5-phospho-beta-D-ribosyl)imidazole + S-adenosyl-L-methionine = 4-amino-2-methyl-5-(phosphooxymethyl)pyrimidine + CO + 5'-deoxyadenosine + formate + L-methionine + 3 H(+) [RHEA:24840]
  Cofactors: [4Fe-4S] cluster
  Evidence for the pathway: by sequence model
Member: Thiazole synthase, gene thiG (SDY_3736), UniProt Q32AG3, EC 2.8.1.10
  [ThiS sulfur-carrier protein]-C-terminal-Gly-aminoethanethioate + 2-iminoacetate + 1-deoxy-D-xylulose 5-phosphate = [ThiS sulfur-carrier protein]-C-terminal Gly-Gly + 2-[(2R,5Z)-2-carboxy-4-methylthiazol-5(2H)-ylidene]ethyl phosphate + 2 H2O + H(+) [RHEA:26297]
  Location: Cytoplasm
  Evidence for the pathway: by sequence model
Member: tRNA sulfurtransferase, gene thiI (SDY_0307), UniProt Q32JI1, EC 2.8.1.4
  [ThiI sulfur-carrier protein]-S-sulfanyl-L-cysteine + a uridine in tRNA + 2 reduced [2Fe-2S]-[ferredoxin] + ATP + H(+) = [ThiI sulfur-carrier protein]-L-cysteine + a 4-thiouridine in tRNA + 2 oxidized [2Fe-2S]-[ferredoxin] + AMP + diphosphate [RHEA:24176]
  [ThiS sulfur-carrier protein]-C-terminal Gly-Gly-AMP + S-sulfanyl-L-cysteinyl-[cysteine desulfurase] + AH2 = [ThiS sulfur-carrier protein]-C-terminal-Gly-aminoethanethioate + L-cysteinyl-[cysteine desulfurase] + A + AMP + 2 H(+) [RHEA:43340]
  Location: Cytoplasm
  Evidence for the pathway: by sequence model

Sub-pathway: 4-methyl-5-(2-phosphoethyl)-thiazole from 5-(2-hydroxyethyl)-4-methylthiazole
Step 1 of 1: Hydroxyethylthiazole kinase, gene thiM (SDY_2278), UniProt Q32EA0, EC 2.7.1.50
  5-(2-hydroxyethyl)-4-methylthiazole + ATP = 4-methyl-5-(2-phosphooxyethyl)-thiazole + ADP + H(+) [RHEA:24212]
  Cofactors: Mg(2+)
  Function: Catalyzes the phosphorylation of the hydroxyl group of 4-methyl-5-beta-hydroxyethylthiazole (THZ).
  Evidence for the pathway: by sequence model

Sub-pathway: thiamine phosphate from 4-amino-2-methyl-5-diphosphomethylpyrimidine and 4-methyl-5-(2-phosphoethyl)-thiazole
Step 1 of 1: Thiamine-phosphate synthase, gene thiE (SDY_3733), UniProt Q32AG6, EC 2.5.1.3
  2-[(2R,5Z)-2-carboxy-4-methylthiazol-5(2H)-ylidene]ethyl phosphate + 4-amino-2-methyl-5-(diphosphooxymethyl)pyrimidine + 2 H(+) = thiamine phosphate + CO2 + diphosphate [RHEA:47844]
  2-(2-carboxy-4-methylthiazol-5-yl)ethyl phosphate + 4-amino-2-methyl-5-(diphosphooxymethyl)pyrimidine + 2 H(+) = thiamine phosphate + CO2 + diphosphate [RHEA:47848]
  4-methyl-5-(2-phosphooxyethyl)-thiazole + 4-amino-2-methyl-5-(diphosphooxymethyl)pyrimidine + H(+) = thiamine phosphate + diphosphate [RHEA:22328]
  Cofactors: Mg(2+)
  Function: Condenses 4-methyl-5-(beta-hydroxyethyl)thiazole monophosphate (THZ-P) and 2-methyl-4-amino-5-hydroxymethyl pyrimidine pyrophosphate (HMP-PP) to form thiamine monophosphate (TMP).
  Evidence for the pathway: by sequence model

Sub-pathway: thiamine phosphate from thiamine
Step 1 of 1: Thiamine kinase, gene thiK (SDY_2044), UniProt Q32EW6, EC 2.7.1.89
  thiamine + ATP => thiamine phosphate + ADP + H(+) [RHEA:12012]
  Evidence for the pathway: by sequence model
